Organism: Arabidopsis thaliana
Source: AraCyc PMN 17

Steps:
1. β-D-fructofuranose 6-phosphate <=> D-mannopyranose 6-phosphate (EC 5.3.1.8)
   enzyme: mannose-6-phosphate isomerase, encoded by AT1G67070, AT3G02570
2. D-mannopyranose 6-phosphate + NADPH + H+ => NADP+ + D-mannitol 1-phosphate (EC 1.1.1.224)
   enzyme: mannose-6-phosphate 6-reductase, encoded by AT2G21260
3. H2O + D-mannitol 1-phosphate => phosphate + D-mannitol (EC 3.1.3.22)
   no enzyme is linked to this step in the database

Genes (5): DIN9, MEE31, AT2G21260, AT2G25870, AT2G21250

Pathway name: mannitol biosynthesis

Identifier: PWY-3881
Pathway class: Sugar Alcohol Biosynthesis

Summary:
Supporting evidence for this pathway in Arabidopsis thaliana col: This pathway is on the list of Accept-If-Predicted Pathways (AIPP) generated for the COMET project, which includes pathways that are present widely throughout the plant kingdom. The AIPP list contains pathways that are automatically accepted if they are predicted for any plant species database. However, AIPP pathways are not automatically imported into databases if they are not predicted by the Pathologic program. Summary from MetaCyc: Of the ten existing hexitols (allitol, D-altritol, L-altritol, D-sorbitol, L-sorbitol, D-mannitol, L-mannitol, D-Iditol, L-iditol and galactitol) only three occur naturally - D-mannitol, D-sorbitol (also known as D-glucitol), and galactitol (owing to symmetry, D- and L-galactitol are identical). D-mannitol is the most abundant polyol in nature, and is found in bacteria, fungi, algae, lichens and vascular plants. It has been reported in more than 100 species of vascular plants, and in many plants it is a major photosynthetic product and form of transportable carbohydrate comprising 10 to 60% of the soluble carbohydrates. Mannitol is known as a 'compatible solute'. High compatible solute concentrations prevent loss of water or balance salt accumulation, while not interfering with normal metabolism. D-mannitol-producing plants exhibit a high degree of salt tolerance. D-mannitol protection also occurs at concentrations too low for significant osmotic effects. It has been suggested that sugar alcohols, because of their water-like hydroxyl groups, may mimic the structure of water and maintain an artificial sphere of hydration around macromolecules. They have also been postulated as scavengers of activated oxygen species preventing peroxidation of lipids and resulting cell damage. Mannitol synthesis in plants occurs simultaneously with either sucrose synthesis or with raffinose saccharide synthesis. To date no plants have been found that produce only mannitol. D-mannitol biosynthesis in higher plants occurs via the isomerization of fructose-6-phosphate to mannose-6-phosphate, which is in turn converted to mannitol-1-phosphate by the NADPH-dependent mannose-6-phosphate reductase, M6PR. The final step of conversion of mannitol-1-phosphate to mannitol is irreversible. Interestingly, transgenic Arabidopsis plants overexpressing Apium graveolens M6PR were shown to produce mannitol but also a mannitol-derivative: 1-O-β-D-glucopyranosyl-D-mannitol (GPM), one of two constituents of the industrial sweetener isomalt. Incidentally, these transgenic plants were also shown to have increased salt-tolerance without any observed phenotypical defects.
